Possible Homo sapiens genes, matched automatically to the figure's text: BMAL1, CLOCK, CRY1, PC

Paper: PMC6592248
Pathway figure: Proposed model to explain the molecular mechanism of Bmal1 deficiency influenced the HIF1Alpha-VEGF axis in the chondrocytes
